Propiolactone
Mus musculus, Comparative Toxicogenomics Database, MeSH D011420

Interactions in context:
- NFE2L2 protein results in decreased susceptibility to Propiolactone (PMID 20932822)
